EC 2.1.1.127: [ribulose-bisphosphate carboxylase]-lysine N-methyltransferase (BRENDA)
Reaction: 3 S-adenosyl-L-methionine + [ribulose-1,5-bisphosphate carboxylase]-L-lysine = 3 S-adenosyl-L-homocysteine + [ribulose-1,5-bisphosphate carboxylase]-N6,N6,N6-trimethyl-L-lysine
Class: Transferases > Transferring one-carbon groups > Methyltransferases
Synonyms: More, Rubisco methyltransferase, Ribulose-bisphosphate-carboxylase/oxygenase N-methyltransferase, Methyltransferase, ribulose diphosphate carboxylase large subunit(lysine), Ribulose 1,5-bisphosphate carboxylase/oxygenase large subunit Nepsilon-methyltransferase, Ribulose bisphosphate carboxylase large subunit methyltransferase, Rubisco large subunit epsilonN-methyltransferase, Ribulose-1,5-bisphosphate carboxylase/oxygenase large subunit epsilonN-methyltransferase, Rubisco LSMT, [Ribulose-bisphosphate-carboxylase]-lysine N-methyltransferase, rbcMT, LSMT, Rubisco LS methyltransferase, SET-domain protein lysine methyltransferase, protein lysine methyltransferase, PKMT, Rubisco large subunit methyltransferase, Rubisco large-subunit dimethyltransferase, RLSMT, protein-lysine methyltransferase-like, LSMT-L, protein-lysine methyltransferase
BRENDA pathways: carnitine metabolism
KEGG pathways: Lysine degradation

Protein:
- Pisum sativum, Nicotiana sp., Arabidopsis thaliana, Nicotiana tabacum, Spinacia oleracea [Wang 1995, Zheng 1998, Ying 1996, Trievel 2002, Yeates 2002, Hu 2008, Houtz 2008, Zhang 2008, Raunser 2009]
- Nicotiana rustica; Nicotiana sp. [Houtz 1991]
- cultivar Douce Provence; Pisum sativum [Mininno 2012]
- ecotype Col-0; Arabidopsis thaliana [Mininno 2012]
- rbcL (O80013) (bifunctional enzyme that catalyzes methylation of both the alpha-amino group of the small subunit of ribulose-1,5-bisphosphate-carboxylase); Spinacia oleracea [Ying 1999]
- RBCMT (Q43088); Pisum sativum [Trievel 2003, Ma 2016]

Reaction and mechanism:
- 3 S-adenosyl-L-methionine + [ribulose-1,5-bisphosphate carboxylase]-L-lysine = 3 S-adenosyl-L-homocysteine + [ribulose-1,5-bisphosphate carboxylase]-N6,N6,N6-trimethyl-L-lysine (catalytic reaction mechanism and specificity, molecular dynamics and hybrid quantum mechanics/molecular mechanics, overview); Pisum sativum [Zhang 2008]
- 3 S-adenosyl-L-methionine + [ribulose-1,5-bisphosphate carboxylase]-L-lysine = 3 S-adenosyl-L-homocysteine + [ribulose-1,5-bisphosphate carboxylase]-N6,N6,N6-trimethyl-L-lysine (substrate binding, leucine-rich motifscontribute to the contact surface with Rubisco, overview); Pisum sativum [Raunser 2009]
- S-adenosyl-L-methionine + histone L-lysine = S-adenosyl-L-homocysteine + histone N6-methyl-L-lysine (SET structure); Pisum sativum [Yeates 2002]
- S-adenosyl-L-methionine + histone L-lysine = S-adenosyl-L-homocysteine + histone N6-methyl-L-lysine (amino acid sequence comparison); Pisum sativum [Trievel 2002]
- S-adenosyl-L-methionine + histone L-lysine = S-adenosyl-L-homocysteine + histone N6-methyl-L-lysine (catalytic mechanism); Pisum sativum [Trievel 2002]
- S-adenosyl-L-methionine + histone L-lysine = S-adenosyl-L-homocysteine + histone N6-methyl-L-lysine (enzyme is encoded on genes containing the SET-domain sequence, substrate specificity is connected to SET sequence); Pisum sativum [Trievel 2002, Yeates 2002]
- S-adenosyl-L-methionine + histone L-lysine = S-adenosyl-L-homocysteine + histone N6-methyl-L-lysine (substrate and inhibitor binding site); Pisum sativum [Trievel 2002]

Natural substrates and products:
- histone methylation has significant effects on heterochromatin formation and transcriptional regulation; Pisum sativum [Trievel 2002]
- in Arabidopsis, the large subunit of Rubisco is not naturally methylated. LSMT-L is able to interact with unmethylated Rubisco, but the complex is catalytically unproductive; Arabidopsis thaliana [Mininno 2012]
- S-adenosyl-L-homocysteine + [gamma-tocopherol methyltransferase]-L-lysine -> S-adenosyl-L-homocysteine [gamma-tocopherol methyltransferase]-N6-methyl-L-lysine; Pisum sativum [Mininno 2012]
- S-adenosyl-L-methionine + [chloroplastic fructose 1,6-bisphosphate aldolase isoform 2]-L-lysine -> S-adenosyl-L-homocysteine + [chloroplastic fructose 1,6-bisphosphate aldolase isoform 2]-N6-methyl-L-lysine; Pisum sativum, Arabidopsis thaliana [Mininno 2012]
- S-adenosyl-L-methionine + [chloroplastic fructose 1,6-bisphosphate aldolase isoform 3]-L-lysine -> S-adenosyl-L-homocysteine + [chloroplastic fructose 1,6-bisphosphate aldolase isoform 3]-N6-methyl-L-lysine; Pisum sativum, Arabidopsis thaliana [Mininno 2012]
- S-adenosyl-L-methionine + [fructose-1,6-bisphosphate aldolase]-lysine -> S-adenosyl-L-homocysteine + [fructose-1,6-bisphosphate aldolase]-N6-methyl-L-lysine; Pisum sativum [Houtz 2008]
- S-adenosyl-L-methionine + [gamma-tocopherol methyltransferase]-L-lysine -> S-adenosyl-L-homocysteine + [gamma-tocopherol methyltransferase]-N6-methyl-L-lysine; Arabidopsis thaliana [Mininno 2012]
- S-adenosyl-L-methionine + [large subunit of Rubisco]-L-lysine -> S-adenosyl-L-homocysteine + [large subunit of Rubisco]-N6-methyl-L-lysine (methylation occurs at Lys-394); Pisum sativum [Mininno 2012]
- S-adenosyl-L-methionine + [ribulose-1,5-bisphosphate carboxylase]-lysine -> S-adenosyl-L-homocysteine + [ribulose-1,5-bisphosphate carboxylase]-N6-methyl-L-lysine (LSMT transfers one or two methyl groups to a single lysine); Pisum sativum [Raunser 2009]
- S-adenosyl-L-methionine + [ribulose-1,5-bisphosphate carboxylase]-lysine -> S-adenosyl-L-homocysteine + [ribulose-1,5-bisphosphate carboxylase]-N6-methyl-L-lysine (LSMT transfers two methyl groups to a single lysine); Pisum sativum [Zhang 2008]
- S-adenosyl-L-methionine + [ribulose-1,5-bisphosphate carboxylase]-lysine -> S-adenosyl-L-homocysteine + [ribulose-1,5-bisphosphate carboxylase]-N6-methyl-L-lysine (Rubisco LSMT utilizes a processive reaction mechanism to catalyse exclusively trimethylation of Lys14 without disassociation from Rubisco); Spinacia oleracea, Pisum sativum, Nicotiana tabacum, Arabidopsis thaliana [Houtz 2008]
- S-adenosyl-L-methionine + [ribulose-1,5-bisphosphate-carboxylase]-L-lysine -> ? (the enzyme catalyzes the posttranslational methylation of the epsilon-amino group of Lys-14 in the large subunit of Rubisco); Nicotiana sp. [Ying 1996]
- S-adenosyl-L-methionine + histone L-lysine -> S-adenosyl-L-homocysteine + histone N6-methyl-L-lysine; Pisum sativum [Trievel 2002, Yeates 2002]

Substrates and products:
- LSMT has both mono-and di-methylation activities. Determination of free energy reaction profiles and transition state geometries using the crystal structure and on-the-fly ab initio QM/MM MD simulations in two simulation systems: LSMTAdoMet-Lys and LSMT-AdoMet-MeLys, which are enzyme-substrate complexes for mono- and di-methylation reactions in LSMT, method, overview. Methylation state specificity, overview; Pisum sativum [Hu 2008]
- bifunctional enzyme that catalyzes methylation of both the alpha-amino group of the small subunit of ribulose-1,5-bisphosphate-carboxylase; Spinacia oleracea [Ying 1999]
- several chloroplast-localized proteins are potential protein substrates for Rubisco LSMT; Pisum sativum [Houtz 2008]
- 3 S-adenosyl-L-methionine + [chloroplastic fructose 1,6-bisphosphate aldolase]-L-lysine -> 3 S-adenosyl-L-homocysteine + [chloroplastic fructose 1,6-bisphosphate aldolase]-N6,N6,N6-trimethyl-L-lysine (reaction of EC 2.1.1.259); Pisum sativum [Ma 2016]
- 3 S-adenosyl-L-methionine + [ribulose-1,5-bisphosphate-carboxylase]-lysine -> S-adenosyl-L-homocysteine + [ribulose-1,5-bisphosphate-carboxylase]-N6,N6,N6-trimethyl-L-lysine; Pisum sativum [Ma 2016]
- S-adenosyl-L-methionine + [gamma-tocopherol methyltransferase]-lysine -> S-adenosyl-L-homocysteine + [gamma-tocopherol methyltransferase]-N6-methyl-L-lysine (methylation is required for gamma-tocopherol methyltransferase activity); Pisum sativum [Houtz 2008]
- S-adenosyl-L-methionine + [ribulose-1,5-bisphosphate carboxylase]-lysine -> S-adenosyl-L-homocysteine + [ribulose-1,5-bisphosphate carboxylase]-N6-methyl-L-lysine (Rubisco from spinach or tobacco leaves. LSMT transfers one or two methyl groups to a single lysine); Pisum sativum [Raunser 2009]
- S-adenosyl-L-methionine + [ribulose-1,5-bisphosphate carboxylase]-lysine -> S-adenosyl-L-homocysteine + [ribulose-1,5-bisphosphate carboxylase]-N6-methyl-L-lysine (methylation of lysine 14 of the large subunit); Spinacia oleracea, Pisum sativum, Nicotiana tabacum, Arabidopsis thaliana [Houtz 2008]
- S-adenosyl-L-methionine + [ribulose-1,5-bisphosphate-carboxylase]-L-lysine -> S-adenosyl-L-homocysteine + [ribulose-1,5-bisphosphate-carboxylase]-N6-methyl-L-lysine; Pisum sativum, Nicotiana sp. [Zheng 1998, Ying 1996]
- S-adenosyl-L-methionine + [ribulose-1,5-bisphosphate-carboxylase]-L-lysine -> S-adenosyl-L-homocysteine + [ribulose-1,5-bisphosphate-carboxylase]-N6-methyl-L-lysine (catalyzes methylation of the epsilon-amino group of Lys-14 in the large subunit of ribulose-bisphosphate-carboxylase from Spinacia oleracea); Pisum sativum, Nicotiana sp. [Wang 1995, Houtz 1991]
- S-adenosyl-L-methionine + [ribulose-1,5-bisphosphate-carboxylase]-L-lysine -> S-adenosyl-L-homocysteine + [ribulose-1,5-bisphosphate-carboxylase]-N6-methyl-L-lysine (inactive on ribulose-bisphosphate-carboxylases that contain trimethyllysyl residues at position 14 in the large subunit); Nicotiana sp. [Houtz 1991]
- S-adenosyl-L-methionine + [ribulose-1,5-bisphosphate-carboxylase]-L-lysine -> S-adenosyl-L-homocysteine + [ribulose-1,5-bisphosphate-carboxylase]-N6-methyl-L-lysine (the enzyme does not distinguish between the enzyme form activated by Mg2+ and CO2 and the unactivated enzyme form); Nicotiana sp. [Houtz 1991]
- S-adenosyl-L-methionine + [ribulose-1,5-bisphosphate-carboxylase]-lysine -> S-adenosyl-L-homocysteine + [ribulose-1,5-bisphosphate-carboxylase]-N6-methyl-L-lysine; Pisum sativum [Trievel 2003]
- S-adenosyl-L-methionine + [ribulose-1,5-bisphosphate-carboxylase]-lysine -> S-adenosyl-L-homocysteine + [ribulose-1,5-bisphosphate-carboxylase]-N6-methyl-L-lysine (specifically methylates Lys14 of the large subunit of ribulose-1,5-bisphosphate-carboxylase); Spinacia oleracea [Ying 1999]
- S-adenosyl-L-methionine + L-Lys -> S-adenosyl-L-homocysteine + methyl-L-Lys; Pisum sativum [Trievel 2003]
- S-adenosyl-L-methionine + methyl-L-Lys -> S-adenosyl-L-homocysteine + dimethyl-L-Lys + trimethyl-L-Lys (about 2fold higher activity than with Lys); Pisum sativum [Trievel 2003]
- S-adenosyl-L-methionine + ribulose-1,5-bisphosphate carboxylase -> ? (ribulose-1,5-bisphosphate carboxylase from Spinacia sp.); Nicotiana sp. [Houtz 1991]

Cofactors:
- S-adenosyl-L-methionine; Spinacia oleracea, Pisum sativum, Nicotiana tabacum, Arabidopsis thaliana [Houtz 2008, Zhang 2008, Raunser 2009]

Inhibitors (-):
- Lys; Pisum sativum [Trievel 2003]
- methyl-L-Lys; Pisum sativum [Trievel 2003]
- S-adenosyl-L-homocysteine; Pisum sativum, Arabidopsis thaliana [Trievel 2002, Mininno 2012]

Ki:
- 101 mM for methyl-L-Lys; Pisum sativum [Trievel 2003]
- 37 mM for L-Lys; Pisum sativum [Trievel 2003]

KM:
- substrate binding kinetics; Pisum sativum [Raunser 2009]
- 0.0014 mM for [ribulose-1,5-bisphosphate carboxylase]-lysine; Pisum sativum [Raunser 2009]
- 0.0027 mM for ribulose-1,5-bisphosphate-carboxylase (native enzyme); Pisum sativum [Wang 1995]
- 0.0045 mM for [large subunit of Rubisco]-L-lysine (at pH 7.8 and 30°C); Pisum sativum [Mininno 2012]
- 0.006 mM for S-adenosyl-L-methionine; Pisum sativum [Raunser 2009]
- 0.00827 mM for S-adenosyl-L-methionine (recombinant enzyme); Pisum sativum [Wang 1995]
- 0.0083 mM for ribulose-1,5-bisphosphate-carboxylase (recombinant enzyme); Pisum sativum [Wang 1995]
- 0.01 mM for S-adenosyl-L-methionine; Nicotiana sp. [Houtz 1991]
- 0.0129 mM for [chloroplastic fructose 1,6-bisphosphate aldolase isoform 2]-L-lysine (at pH 7.8 and 30°C); Pisum sativum [Mininno 2012]
- 0.0137 mM for S-adenosyl-L-methionine (native enzyme); Pisum sativum [Wang 1995]
- 0.0138 mM for [chloroplastic fructose 1,6-bisphosphate aldolase isoform 2]-L-lysine (at pH 7.8 and 30°C); Arabidopsis thaliana [Mininno 2012]
- 0.014 mM for [chloroplastic fructose 1,6-bisphosphate aldolase isoform 3]-L-lysine (at pH 7.8 and 30°C); Pisum sativum [Mininno 2012]
- 0.0148 mM for [chloroplastic fructose 1,6-bisphosphate aldolase isoform 3]-L-lysine (at pH 7.8 and 30°C); Arabidopsis thaliana [Mininno 2012]
- 0.018 mM for ribulose-1,5-bisphosphate carboxylase; Nicotiana sp. [Houtz 1991]
- 0.314 mM for [gamma-tocopherol methyltransferase]-L-lysine (at pH 7.8 and 30°C); Arabidopsis thaliana [Mininno 2012]
- 0.32 mM for [gamma-tocopherol methyltransferase]-L-lysine (at pH 7.8 and 30°C); Pisum sativum [Mininno 2012]

kcat:
- 0.000062 s-1 for L-Lys; Pisum sativum [Trievel 2003]
- 0.00025 s-1 for methyl-L-Lys; Pisum sativum [Trievel 2003]

kcat/KM:
- 0.033 mM-1 s-1 for [gamma-tocopherol methyltransferase]-L-lysine (at pH 7.8 and 30°C); Arabidopsis thaliana [Mininno 2012]
- 0.05 mM-1 s-1 for [gamma-tocopherol methyltransferase]-L-lysine (at pH 7.8 and 30°C); Pisum sativum [Mininno 2012]
- 0.57 mM-1 s-1 for [chloroplastic fructose 1,6-bisphosphate aldolase isoform 3]-L-lysine (at pH 7.8 and 30°C); Pisum sativum [Mininno 2012]
- 0.933 mM-1 s-1 for [chloroplastic fructose 1,6-bisphosphate aldolase isoform 3]-L-lysine (at pH 7.8 and 30°C); Arabidopsis thaliana [Mininno 2012]
- 1.05 mM-1 s-1 for [chloroplastic fructose 1,6-bisphosphate aldolase isoform 2]-L-lysine (at pH 7.8 and 30°C); Arabidopsis thaliana [Mininno 2012]
- 1.05 mM-1 s-1 for [chloroplastic fructose 1,6-bisphosphate aldolase isoform 3]-L-lysine (at pH 7.8 and 30°C); Pisum sativum [Mininno 2012]
- 1.32 mM-1 s-1 for [chloroplastic fructose 1,6-bisphosphate aldolase isoform 2]-L-lysine (at pH 7.8 and 30°C); Pisum sativum [Mininno 2012]
- 8.65 mM-1 s-1 for [large subunit of Rubisco]-L-lysine (at pH 7.8 and 30°C); Pisum sativum [Mininno 2012]

Specific activity:
- 0.3 µmol/min/mg; Pisum sativum [Wang 1995]

Localisation:
- chloroplast; Nicotiana sp., Spinacia oleracea, Pisum sativum, Nicotiana tabacum, Arabidopsis thaliana [Houtz 1991, Houtz 2008, Ma 2016]

Source tissue:
- leaf; Pisum sativum, Nicotiana sp., Spinacia oleracea, Nicotiana tabacum, Arabidopsis thaliana [Wang 1995, Houtz 1991, Houtz 2008, Mininno 2012]

Variants:
- RNA interference-mediated knockdown of Rubisco LSMT in tobacco plants; Nicotiana tabacum [Houtz 2008]
- construction of chimera between Pisum sativum and Arabidopsis thaliana enzymes to localize regions of the enzymes responsible for the observed difference in substrate specificity. Contrary to the Pisum sativum enzyme, Arabidopsis thaliana LSMT is not able to trimethylate Rubisco; Pisum sativum [Ma 2016]
- mapping of the polypeptide specificity determinants for Rubisco LSMT by site-directed mutagenesis of the sequence and residues flanking the Lys14 methylation site; Pisum sativum [Houtz 2008]
- Y305F (the SET7/9 Y305F mutant not only has a high efficiency for mono-methylation but also becomes a dimethylase. The Y305F mutation leads to a less tight active site); Pisum sativum [Hu 2008]

Subunits:
- x * 54600, calculated from amino acid sequence; Pisum sativum, Arabidopsis thaliana [Mininno 2012]
- x * 56000, calculation from nucleotide sequence; Nicotiana sp. [Ying 1996]
- x * 60000, SDS-PAGE; Pisum sativum [Wang 1995]

Molecular weight:
- the full-length enzyme is processed by removing the N-terminal 36 amino acids when expressed in E. coli cells; Pisum sativum [Wang 1995]
- 54600 Da (x * 54600, calculated from amino acid sequence); Pisum sativum, Arabidopsis thaliana [Mininno 2012]
- 56000 Da (x * 56000, calculation from nucleotide sequence); Nicotiana sp. [Ying 1996]
- 60000 Da (x * 60000, SDS-PAGE); Pisum sativum [Wang 1995]

pH optimum:
- 8.5-10; Nicotiana sp. [Houtz 1991]

Temperature optimum:
- 30 °C (assay at); Pisum sativum [Trievel 2002]

Storage:
- -80°C, 300 mM KCl, 5 mM DTT, stable for at least 1 month; Nicotiana sp. [Houtz 1991]
- -80°C, in presence of 2 mg/ml beta-lactoglobulin, indefinitely stable; Pisum sativum [Wang 1995]
- 4°C, stable for up to 30 days; Pisum sativum [Wang 1995]

Crystal structure:
- complexed with S-adenosyl-L-homocysteine, hanging drop method, 25°C, reservoir solution contains HEPES 100 mM, pH 6.8, sodium acetate 1.2-1.35 M, structure analysis; Pisum sativum [Trievel 2002]
- enzyme in complex with S-adenosyl-L-methionine, crystal structure analysis; Pisum sativum [Hu 2008]
- hanging drop vapour diffusion method, the crystal structure of the large subunit of the enzyme in ternary complex with either Lys or epsilon-N-methyllysine and the product S-adenosylhomocysteine are determined to resolution of 2.65 and 2.55 A, respectively; Pisum sativum [Trievel 2003]

Cloning:
- enzyme expression in enzyme-deficient Nicotiana tabacum plants, recombinant substrate identification; Pisum sativum [Houtz 2008]
- expressed in Escherichia coli Rosetta-2 cells; Pisum sativum, Arabidopsis thaliana [Mininno 2012]
- expression in Escherichia coli; Pisum sativum, Spinacia oleracea [Wang 1995, Ying 1999]
- overexpression in Escherichia coli BL21, His-tagged protein; Pisum sativum [Trievel 2002]
- RLSMT, expression in Escherichia coli; Pisum sativum [Raunser 2009]

Purification:
- large scale affinity purification; Pisum sativum [Wang 1995]
- native and recombinant enzyme; Pisum sativum [Zheng 1998]
- nickel-Sepharose column chromatography, Sephadex G-25 gel filtration, and Q-Sepharose column chromatography; Pisum sativum, Arabidopsis thaliana [Mininno 2012]
- partial; Nicotiana sp. [Houtz 1991]
- recombinant from E. coli; Pisum sativum [Trievel 2002]

Names used:
- Rubisco LSMT is a SET domain protein methyltransferase; Spinacia oleracea, Pisum sativum, Nicotiana tabacum, Arabidopsis thaliana [Houtz 2008]
- LSMT; Spinacia oleracea, Pisum sativum [Ying 1999, Trievel 2003, Hu 2008, Mininno 2012, Ma 2016]
- LSMT-L; Arabidopsis thaliana [Mininno 2012]
- PKMT; Pisum sativum [Hu 2008]
- protein lysine methyltransferase; Pisum sativum [Hu 2008]
- protein-lysine methyltransferase; Pisum sativum [Mininno 2012]
- protein-lysine methyltransferase-like; Arabidopsis thaliana [Mininno 2012]
- rbcMT; Pisum sativum [Ma 2016]
- RLSMT; Pisum sativum [Raunser 2009]
- Rubisco large subunit methyltransferase; Pisum sativum [Hu 2008, Raunser 2009]
- Rubisco large-subunit dimethyltransferase; Pisum sativum [Zhang 2008]
- Rubisco LS methyltransferase; Spinacia oleracea [Ying 1999]
- Rubisco LSMT; Pisum sativum, Spinacia oleracea, Nicotiana tabacum, Arabidopsis thaliana [Trievel 2003, Houtz 2008, Zhang 2008]
- SET-domain protein lysine methyltransferase; Pisum sativum [Hu 2008, Zhang 2008]

References:
[Wang 1995] Wang, P.; Royer, M.; Houtz, R.L. Affinity purification of ribulose-1,5-bisphosphate carboxylase/oxygenase large subunit epsilonN-methyltransferase (1995), Protein Expr. Purif., 6, 528-536.
[Zheng 1998] Zheng, Q.; Simel, E.J.; Klein, P.E.; Royer, M.T.; Houtz, R.L. Expression, purification, and characterization of recombinant ribulose-1,5-bisphosphate carboxylase/oxygenase large subunit Nepsilon-methyltransferase (1998), Protein Expr. Purif., 14, 104-112.
[Ying 1996] Ying, Z.; Janney, N.; Houtz, R.L. Organization and characterization of the ribulose-1,5-bisphosphate carboxylase/oxygenase large subunit epsilonN-methyltransferase gene in tobacco (1996), Plant Mol. Biol., 32, 663-671.
[Houtz 1991] Houtz, R.L.; Royer, M.; Salvucci, M.E. Partial purification and characterization of ribulose-1,5-bisphosphate carboxylase/oxygenase large subunit epsilonN-methyltransferase (1991), Plant Physiol., 97, 913-920.
[Trievel 2002] Trievel, R.C.; Beach, B.M.; Dirk, L.M.A.; Houtz, R.L.; Hurley, J.H. Structure and catalytic mechanism of a SET domain protein methyltransferase (2002), Cell, 111, 91-103.
[Yeates 2002] Yeates, T.O. Structures of SET domain proteins: protein lysine methyltransferases make their mark (2002), Cell, 111, 5-7.
[Ying 1999] Ying, Z.; Mulligan, R.M.; Janney, N.; Houtz, R.L. Rubisco small and large subunit N-methyltransferases. Bi- and mono-functional methyltransferases that methylate the small and large subunits of Rubisco (1999), J. Biol. Chem., 274, 36750-36756.
[Trievel 2003] Trievel, R.C.; Flynn, E.M.; Houtz, R.L.; Hurley, J.H. Mechanism of multiple lysine methylation by the SET domain enzyme Rubisco LSMT (2003), Nat. Struct. Biol., 10, 545-552.
[Hu 2008] Hu, P.; Wang, S.; Zhang, Y. How do SET-domain protein lysine methyltransferases achieve the methylation state specificity? Revisited by ab initio QM/MM molecular dynamics simulations (2008), J. Am. Chem. Soc., 130, 3806-3813.
[Houtz 2008] Houtz, R.; Magnani, R.; Nayak, N.; Dirk, L. Co- and post-translational modifications in Rubisco: unanswered questions (2008), J. Exp. Bot., 59, 1635-1645.
[Zhang 2008] Zhang, X.; Bruice, T.C. Enzymatic mechanism and product specificity of SET-domain protein lysine methyltransferases (2008), Proc. Natl. Acad. Sci. USA, 105, 5728-5732.
[Raunser 2009] Raunser, S.; Magnani, R.; Huang, Z.; Houtz, R.L.; Trievel, R.C.; Penczek, P.A.; Walz, T. Rubisco in complex with Rubisco large subunit methyltransferase (2009), Proc. Natl. Acad. Sci. USA, 106, 3160-3165.
[Mininno 2012] Mininno, M.; Brugiere, S.; Pautre, V.; Gilgen, A.; Ma, S.; Ferro, M.; Tardif, M.; Alban, C.; Ravanel, S. Characterization of chloroplastic fructose 1,6-bisphosphate aldolases as lysine-methylated proteins in plants (2012), J. Biol. Chem., 287, 21034-21044.
[Ma 2016] Ma, S.; Martin-Laffon, J.; Mininno, M.; Gigarel, O.; Brugiere, S.; Bastien, O.; Tardif, M.; Ravanel, S.; Alban, C. Molecular evolution of the substrate specificity of chloroplastic aldolases/Rubisco lysine methyltransferases in plants (2016), Mol. Plant, 9, 569-581 .